MNXR200687: N-glycolylneuraminate:Na+ symport

Reaction: N-glycoloylneuraminate [side 1] + 2 Na(+) [side 1] = N-glycoloylneuraminate [side 2] + 2 Na(+) [side 2]
Mass and charge balanced. Transport between compartments.
Compounds:
- N-glycoloylneuraminate (MNXM1106131; chebi:29025), C11H18NO10, charge -1, SMILES O=C(CO)N[C@H]1[C@H]([C@H](O)[C@H](O)CO)OC(O)(C(=O)[O-])C[C@@H]1O
- Na(+) (MNXM27; chebi:29101), Na, charge 1, SMILES [Na+]

The same reaction in each source database:
- MetaCyc TRANS-RXN-1544 (N-glycolylneuraminate:Na+ symport): N-glycolylneuraminate [outside] + 2 Na+ [outside] => N-glycolylneuraminate [inside] + 2 Na+ [inside]
